Stat92E (Signal-transducer and activator of transcription protein at 92E)
Drosophila melanogaster, DroID transcription factor to gene interactions

Targets from REDfly-18-JAN-11 (3):
- Raf (Raf oncogene)
- vvl (ventral veins lacking)
- eve (even skipped)

Targets from modENCODE-24-JAN-11 (77):
- Stat92E (Signal-transducer and activator of transcription protein at 92E)
- trh (trachealess)
- Bsg (Basigin)
- mid (midline)
- ASPP (Ankyrin-repeat, SH3-domain, and Proline-rich-region containing Protein)
- CG4942 (uncharacterized protein)
- Rrp1 (Recombination repair protein 1)
- Mnn1 (Menin 1)
- CG11779 (uncharacterized protein)
- en (engrailed)
- CG2246 (uncharacterized protein)
- ed (echinoid)
- Ubqn (Ubiquilin)
- Ptp61F (Protein tyrosine phosphatase 61F)
- shn (schnurri)
- spi (spitz)
- Mcr (Macroglobulin complement-related)
- aru (arouser)
- Lsm12a (LSM12 homolog a)
- MFS14 (Major Facilitator Superfamily Transporter 14)
- Mbs (Myosin binding subunit)
- Ip6k (Inositol hexakisphosphate kinase)
- gammaTub23C (gamma-Tubulin at 23C)
- CG6961 (uncharacterized protein)
- Pgi (Phosphoglucose isomerase)
- CG7668 (uncharacterized protein)
- S6KL (S6 Kinase Like)
- wol (wollknaeuel)
- osi (orsai)
- Hrb27C (Heterogeneous nuclear ribonucleoprotein at 27C)
- Pi3K92E (Phosphatidylinositol 3-kinase 92E)
- CG7884 (uncharacterized protein)
- lin (lines)
- uzip (unzipped)
- CG12811 (uncharacterized protein)
- Cks30A (Cyclin-dependent kinase subunit 30A)
- Nhe3 (Na[+]/H[+] hydrogen exchanger 3)
- Ppa (Partner of paired)
- l(3)07882 (lethal (3) 07882)
- CG15480 (uncharacterized protein)
- mars (mars)
- Scgalpha (Sarcoglycan alpha)
- CG11018 (uncharacterized protein)
- DnaJ-H (DnaJ homolog)
- His2Av (Histone H2A variant)
- fliI (flightless I)
- SF1 (Splicing factor 1)
- PIG-C (Phosphatidylinositol glycan anchor biosynthesis class C)
- MetRS (Methionyl-tRNA synthetase)
- Ama (Amalgam)
- chic (chickadee)
- CG15084 (uncharacterized protein)
- ohgt (ohgata)
- ball (ballchen)
- CG16815 (uncharacterized protein)
- Sirt1 (Sirtuin 1)
- numb (numb)
- tty (tweety)
- Socs36E (Suppressor of cytokine signaling at 36E)
- FBgn0265434
- Btk (Bruton tyrosine kinase)
- peb (pebbled)
- drk (downstream of receptor kinase)
- oc (ocelliless)
- Nek2 (Nek2)
- Chrac-16 (Chromatin accessibility complex 16kD protein)
- msb1l (msb1l)
- eIF4A (eukaryotic translation initiation factor 4A)
- Dpm2 (Dolichyl-phosphate mannosyltransferase subunit 2)
- Rac2 (Rac2)
- CG12016 (uncharacterized protein)
- nanos (nanos)
- CAH3 (Carbonic anhydrase 3)
- mri (mrityu)
- CG31021 (uncharacterized protein)
- dome (domeless)
- CG4911 (uncharacterized protein)
